One subsystem of OptFlux repository model iAP358, a genome-scale metabolic model of an organism that the file does not name: 7 reactions.

- methanethiol + O-acetyl-L-homoserine → acetate + L-methionine in the cytoplasm. cysD, no gene assigned.
- O-acetyl-L-homoserine + H2S → L-homocysteine + acetate in the cytoplasm. cysD, no gene assigned.
- L-homocysteine + L-serine → H2O + cystathionine in the cytoplasm. unk, no gene assigned.
- H2O + cystathionine → L-cysteine + NH3 + 2-oxobutanoate in the cytoplasm. unk, no gene assigned.
- acetyl-CoA + L-serine ⇌ CoA + O-acetyl-L-serine in the cytoplasm. cysE, no gene assigned.
- O-acetyl-L-serine + H2S → L-cysteine + acetate in the cytoplasm. cysM, no gene assigned.
- O-acetyl-L-serine + H2S → L-cysteine + acetate in the cytoplasm. cysK, no gene assigned.

Subsystem: Cysteine metabolism